CGAS-STING signaling pathway
Innate Immune Sensing of Viruses and Its Consequences for the Central Nervous System. Hina Singh, et al. Viruses. 2021 Feb;13(2):170. PMC7912342, F6

The cGAS-STING signaling pathway. Cyclic GMP-AMP synthase (cGAS) are cytosolic DNA sensors, capable of sensing dsDNA. After recognition of dsDNA, cGAS catalyzes the formation of cyclic GMP-AMP (cGAMP), which in turn binds to stimulator of IFN genes (STING), located on the endoplasmic reticulum membrane. The binding of cGAMP to STING promotes the translocation of STING to Golgi bodies. During translocation, STING triggers the activation of TBK1 and IKK complexes. This complex then causes the phosphorylation of IRF3 and NF-κB. The active IRF3 and NF-κB (p65/p50) translocate into the nucleus and activate the transcription of type I IFNs and other inflammatory cytokines. ‘P’ indicates phosphorylation. AdV: Adenovirus; HBV: Hepatitis B virus; HIV-1: Human immunodeficiency virus 1; HSV-1: Herpes simplex virus 1; VV: Vaccinia virus.

Possible Homo sapiens genes, matched automatically to the figure's text: VV, CGAS, IRF3
